A KEGG ortholog group

Pathways:
* Neurotrophin signaling pathway (map04722)

Functional classification:
* KEGG Orthology (KO) > Brite Hierarchies > Protein families: genetic information processing > Transcription factors
* Transcription factors > Eukaryotic type > Zinc finger > Cys2His2 PRDM

This ortholog is PR domain zinc finger protein 4.
KEGG ortholog K12463
Symbol: PRDM4
EC: 2.1.1.-

Genes in model organisms:
* Homo sapiens (human): PRDM4
* Mus musculus (house mouse): Prdm4
* Rattus norvegicus (rat): Prdm4
* Danio rerio (zebrafish): prdm4

References:
* Chittka A and Chao MV. Identification of a zinc finger protein whose subcellular distribution is regulated by serum and nerve growth factor. Proc Natl Acad Sci U S A 96:10705-10 (1999) doi:10.1073/pnas.96.19.10705
